Organism: Homo sapiens

Receptors in cell-cell communication lists:
1. CD4 (T-cell surface glycoprotein CD4): listed by CellChatDB (via LIANA), CellChatDB v2, ConnectomeDB2025, LIANA consensus, NicheNet v1, NicheNet v2, OmniPath ligrecextra; MHC-II signalling; cell-cell contact; KEGG: hsa04514; PMID 11535811, 22431638, 21900604
2. LAG3 (Lymphocyte activation gene 3 protein): listed by ICELLNET (via LIANA), ICELLNET v2, LIANA consensus, NicheNet v2; Checkpoint: Lag3; PMID 26927206, 22437870
3. CD19 (B-lymphocyte antigen CD19): listed by Cellinker (via LIANA), NicheNet v2
4. CD37 (Leukocyte antigen CD37): listed by Cellinker (via LIANA), NicheNet v2
5. CD53 (Leukocyte surface antigen CD53): listed by Cellinker (via LIANA), NicheNet v2
6. CD63 (CD63 antigen): listed by Cellinker (via LIANA), NicheNet v2
7. CD81 (CD81 antigen): listed by Cellinker (via LIANA), NicheNet v2
8. CD82 (CD82 antigen): listed by Cellinker (via LIANA), NicheNet v2
9. CD9 (CD9 antigen): listed by Cellinker (via LIANA), NicheNet v2
10. CR2 (Complement receptor type 2): listed by Cellinker (via LIANA), NicheNet v2
11. CD274 (Programmed cell death 1 ligand 1): listed by NicheNet v1; predicted
12. EPHA3 (Ephrin type-A receptor 3): listed by NicheNet v1; predicted
13. EPHB4 (Ephrin type-B receptor 4): listed by NicheNet v1; predicted
14. PDCD1 (Programmed cell death protein 1): listed by NicheNet v1; predicted
15. PLXNA1 (Plexin-A1): listed by NicheNet v1; predicted
16. PTPRC (Receptor-type tyrosine-protein phosphatase C): listed by NicheNet v1; predicted
17. SCARB1 (Scavenger receptor class B member 1): listed by NicheNet v1; predicted

Ligand: HLA-DRA
Protein name: HLA class II histocompatibility antigen, DR alpha chain